Intracellular demand in Escherichia coli IHE3034
Subsystem of iECOK1_1307, a genome-scale metabolic model of Escherichia coli IHE3034. It holds 7 reactions.

Boundary reactions, cytosol, leaves the system: P-Cresol; 5'-deoxyribose; Aminoacetaldehyde; S-Adenosyl-4-methylthio-2-oxobutanoate; (2R,4S)-2-methyl-2,3,3,4-tetrahydroxytetrahydrofuran; Oxamate.
Boundary reactions, periplasm, leaves the system: 2 3 2'3' Tetrakis beta hydroxymyristoyl D glucosaminyl 1 6 beta D glucosamine 1 4' bisphosphate.